# Voltage-dependent L-type calcium channel subunit beta-2 (gene CACNB2, UniProt Q9MZL5, BMDBP02715)

Organism: Bos taurus
Type: enzyme
General function: Involved in calcium ion binding
Specific function: The beta subunit of voltage-dependent calcium channels contributes to the function of the calcium channel by increasing peak calcium current, shifting the voltage dependencies of activation and inactivation, modulating G protein inhibition and controlling the alpha-1 subunit membrane targeting.

## Associated metabolites
Calcium